Curated chemical-gene interactions, Comparative Toxicogenomics Database
Organism: Mus musculus

The compound results in increased expression of protein:
- Aacs, Akr1a1, Aldh1a1, Aldh1a7, Apoe, Blvrb, Cbr1, Ccnd1, Cyp2a5, Ehhadh, Ephx1, Gbe1, Gclc, Gclm, Gsr, Gss, Gsta4, Gstm1, Gstm2, Gstm3, Gstm4, Hmox1, Hsd17b13, Nqo1, Pcna, Rida, Selenbp1, Txn1, Ugp2, Ugt1a9 (PMID 22649188)

The compound results in decreased expression of protein:
- Calr, Cps1, Glud1, Gpd1, Gstz1, Oat, Rgn, Scp2, Selenbp2, Tst, Ttc36 (PMID 22649188)
- Tfrc (PMID 20667997)

The compound results in increased activity of protein:
- Gpt (PMID 21908766)

Interactions in context:
- the compound results in increased expression of and affects the localization of NFE2L2 protein (PMID 22649188)

Compound: 3,5,5-trimethylhexanoylferrocene (MeSH C050224)
